Lact-Coa (cpd27392) in ModelSEED biochemistry

formula Fe4S4, charge 1; SMILES [SH]12[Fe]3[SH]4[Fe]1[SH]1[Fe]2[SH]3[Fe+]41; InChIKey ISVAEKDKOPJTJN-UHFFFAOYSA-N

Synonyms: 2-Hydroxyglutaryl-CoA-Dehydratases; 4Fe-4S+1; Active-2-Hydroxyacyl-CoA-Dehydratases; Fe4S4(+); R-2-Hydroxyisocaproyl-CoA-Dehydratases; R-Phenyllactoyl-CoA-Dehydratases; [4Fe-4S](1+); [4Fe-4S](1+) cluster

MetaCyc 2-Hydroxyglutaryl-CoA-Dehydratases, 4Fe-4S+1, Active-2-Hydroxyacyl-CoA-Dehydratases; ChEBI 33723

Formed in:
- Inactive-lactyl-Coa-dehydratases <=> Lact-Coa (rxn19648)
- 2 H2O + 2 ATP + Inactive-lactyl-Coa-dehydratases + Reduced-flavodoxins <=> 2 ADP + 2 Phosphate + 3 H+ + Flavodoxins-Semiquinones + Lact-Coa (rxn42080, EC 5.6.1.k)
Consumed in:
- 2 S-Adenosyl-L-methionine + 6-hydroxymethyl dihydropterin + 2 5,10-Methylenetetrahydromethanopterin + Donor-H2 + 2 Lact-Coa <=> 2 L-Methionine + 2 5'-Deoxyadenosine + 2 7,8-Dihydromethanopterin + Acceptor + 2 Inactive-lactyl-Coa-dehydratases + 2-amino-6-[1-hydroxyethyl]-7-methyl-7,8-dihydropterin (rxn44185)